Text mining of the figure suggests these Homo sapiens genes: CD80, CD86, CD28, MTOR

Caption: Indirect and metabolic effects of stress on T cells. After T cell activation by TCR and CD28 signal, glucose transportation 1 (Glut1) is upregulated and then mTOR pathway and glycolysis are activated. Glucocorticoids can inhibit glycolysis, decrease intercellular glucose, and may limit glucose availability in activated T cells using GC-induced insulin resistance
Paper: The immunopathobiology of T cells in stress condition: a review. Mostafa Khedri, et al. Cell Stress Chaperones. 2020 Sep;25(5):743-752. PMC7479667, F3
Pathway figure: Indirect and metabolic effects of stress on T cells
